Pathway figure: Wnt signaling pathway and the Dishevelled (DVL) PDZ domain dual binding mode switching mechanism
Paper: Dynamic Intra-Ligand Binding Reveals a New Function for PDZ
Domains. Ernesto J. Fuentes, et al. Structure. 2025 Aug 07;33(8). PMC12784222, F1
Automatic matches of the figure's words to Homo sapiens gene names (unchecked): LRP6, LRP5, ROR2, CTNNB1, DAAM1, RAC1, RHOA

Caption: The Wnt signaling pathway and the Dishevelled (DVL) PDZ domain dual binding mode switching mechanism.(A) A simplified schematic of the canonical and non-canonical branches of the Wnt signaling pathway. The Frizzled co-receptors LRP5/6 and ROR2 are depicted. Adapter proteins such as GSK, CK and DAAM1 can interact with DVL alone or when in complex with Frizzled.(B) The dual-binding mode switching mechanism found in the DVL PDZ domain.(C) A possible mechanism for the regulation of DVL activity by PDZ domain dual mode switching. Dual mode switching allows for C-terminus availability to post-translational modifications such as polyglutamylation and phosphorylation, which may allosterically regulate transition into the DVL active state
